CTDNEP1 (Homo sapiens): relations recorded in HumanCyc
The pairs below are inferred automatically from reactions and complexes. Any citations are for those, not for the pair itself.

CTDNEP1 catalyses a step that precedes the step catalysed by GALNT1 [PMID 7592619, 8690719]; GALNT10; GALNT11; GALNT12; GALNT13; GALNT14; GALNT15; GALNT16; GALNT17; GALNT18; GALNT2; GALNT3; GALNT4; GALNT5; GALNT6; GALNT7; GALNT8; GALNT9; GALNTL6; OGT [PMID 2137449]; SELENOO [PMID 30270044].